Relations of Homo sapiens ZBTB49 in Comparative Toxicogenomics Database, through Pathway Commons
This database curates links between chemicals and genes. Its gene-to-gene pairs are inferred by rule, often only because both genes are linked to the same chemical, so the cited papers may not show a direct effect.

ZBTB49 has its state changed by AQP7 [PMID 11972053, 32406909]; AQP9 [PMID 11972053, 19341753, 32406909]; AS3MT [PMID 28537708, 32406909]; CTSL [PMID 23968587, 32406909]; GSTO1 [PMID 16930657, 32406909]; PNP [PMID 12928150, 19248796, 32406909]; SLCO1B1 [PMID 16479312, 32406909].
ZBTB49 is affected by Arsenic [PMID 25304211]; CGP 52608 [PMID 28238834]; Delta(9)-tetrahydrocannabinol [PMID 29691375]; N(alpha)-methyl-L-tryptophan [PMID 31054353]; aflatoxin B1 [PMID 27153756]; amiodarone [PMID 19774075]; arsenite(3-) [PMID 32406909]; benzo[a]pyrene [PMID 27901495]; cadmium atom [PMID 35301059]; caffeine [PMID 35688186]; cyclosporin A [PMID 20106945]; sunitinib [PMID 31533062]; valproic acid [PMID 29154799].
ZBTB49 is in a complex with G3BP1; RORA.